EC 2.7.8.5: CDP-diacylglycerol--glycerol-3-phosphate 1-phosphatidyltransferase

Reaction catalysed:
- a CDP-1,2-diacyl-sn-glycerol + sn-glycerol 3-phosphate = a 1,2-diacyl-sn-glycero-3-phospho-(1'-sn-glycero-3'-phosphate) + CMP + H(+)
Other names: 3-phosphatidyl-1'-glycerol-3'-phosphate synthase; glycerophosphate phosphatidyltransferase; PGP synthase; phosphatidylglycerophosphate synthase
Comments:
- The enzyme catalyzes the committed step in the biosynthesis of acidic phospholipids known by the common names phophatidylglycerols and cardiolipins.
Class: Transferases (EC 2.-.-.-) > Transferring phosphorus-containing groups (EC 2.7.-.-) > Transferases for other substituted phosphate groups (EC 2.7.8.-)
Rhea reactions: a CDP-1,2-diacyl-sn-glycerol + sn-glycerol 3-phosphate = a 1,2-diacyl-sn-glycero-3-phospho-(1'-sn-glycero-3'-phosphate) + CMP + H(+) (RHEA:12593)
Cofactors recorded on its proteins: Mn(2+) (3)
Pathways recorded on its proteins:
- Phospholipid metabolism; phosphatidylglycerol biosynthesis; phosphatidylglycerol from CDP-diacylglycerol (61)
- Lipid metabolism; phospholipid metabolism (2)

Swiss-Prot proteins (63 in 62 organisms):
- Aquifex aeolicus (strain VF5): pgsA (O67908)
- Arabidopsis thaliana (Mouse-ear cress): PGPS1 (O80952), PGPS2 (Q9M2W3)
- Bacillus subtilis (strain 168): pgsA (P46322)
- Blochmanniella floridana: pgsA (Q7VR12)
- Blochmanniella pennsylvanica (strain BPEN): pgsA (Q492P7)
- Bos taurus (Bovine): PGS1 (Q2KJ28)
- Cereibacter sphaeroides (strain ATCC 17023 / DSM 158 / JCM 6121 / CCUG 31486 / LMG 2827 / NBRC 12203 / NCIMB 8253 / ATH 2.4.1.) (Rhodobacter sphaeroides): pgsA (Q3IYX7)
- Cricetulus griseus (Chinese hamster) (Cricetulus barabensis griseus): PGS1 (Q9Z2Z7)
- Dictyostelium discoideum (Social amoeba): pgs1 (Q7KWX2)
- Escherichia coli (strain K12): pgsA (P0ABF8)
- Escherichia coli (strain UTI89 / UPEC): pgsA (Q1RAM8)
- Escherichia coli O157:H7: pgsA (P0ABG0)
- Escherichia coli O1:K1 / APEC: pgsA (A1AC64)
- Escherichia coli O6:H1 (strain CFT073 / ATCC 700928 / UPEC): pgsA (P0ABF9)
- Escherichia coli O6:K15:H31 (strain 536 / UPEC): pgsA (Q0TGS6)
- Gallus gallus (Chicken): PGS1 (Q5ZHN9)
- Haemophilus influenzae (strain ATCC 51907 / DSM 11121 / KW20 / Rd): pgsA (P44528)
- Homo sapiens (Human): PGS1 (Q32NB8)
- Mus musculus (Mouse): Pgs1 (Q8BHF7)
- Mycobacterium tuberculosis (strain ATCC 25618 / H37Rv): pgsA3 (P9WPG3)
- Mycobacterium tuberculosis (strain CDC 1551 / Oshkosh): pgsA-2 (P9WPG2)
- Mycoplasmoides genitalium (strain ATCC 33530 / DSM 19775 / NCTC 10195 / G37) (Mycoplasma genitalium): pgsA (P47360)
- Mycoplasmoides pneumoniae (strain ATCC 29342 / M129 / Subtype 1) (Mycoplasma pneumoniae): pgsA (P75520)
- Oryza sativa subsp. japonica (Rice): Os01g0789100 (Q5N9A1)
- Pectobacterium atrosepticum (strain SCRI 1043 / ATCC BAA-672) (Erwinia carotovora subsp. atroseptica): pgsA (Q6D364)
- Photorhabdus laumondii subsp. laumondii (strain DSM 15139 / CIP 105565 / TT01) (Photorhabdus luminescens subsp. laumondii): pgsA (Q7N5C8)
- Pongo abelii (Sumatran orangutan) (Pongo pygmaeus abelii): PGS1 (Q5R8K7)
- Pseudomonas fluorescens: pgsA (P45419)
- Rickettsia bellii (strain RML369-C): pgsA (Q1RKM3)
- Rickettsia conorii (strain ATCC VR-613 / Malish 7): pgsA (Q92JJ2)
- Rickettsia felis (strain ATCC VR-1525 / URRWXCal2) (Rickettsia azadi): pgsA (Q4UN77)
- Rickettsia prowazekii (strain Madrid E): pgsA (Q9ZE96)
- Rickettsia typhi (strain ATCC VR-144 / Wilmington): pgsA (Q68XS5)
- Saccharomyces cerevisiae (strain ATCC 204508 / S288c) (Baker's yeast): PGS1 (P25578)
- Saccharomyces pastorianus (Lager yeast) (Saccharomyces cerevisiae x Saccharomyces eubayanus): PGS1 (P79001)
- Salmonella choleraesuis (strain SC-B67): pgsA (Q57N57)
- Salmonella paratyphi A (strain ATCC 9150 / SARB42): pgsA (Q5PI18)
- Salmonella typhi: pgsA (Q8XFD0)
- Salmonella typhimurium (strain LT2 / SGSC1412 / ATCC 700720): pgsA (Q7CQB9)
- Schizosaccharomyces pombe (strain 972 / ATCC 24843) (Fission yeast): pgs1 (Q9HDW1)
- Shigella boydii serotype 4 (strain Sb227): pgsA (Q322L9)
- Shigella dysenteriae serotype 1 (strain Sd197): pgsA (Q32HD9)
- Shigella flexneri: pgsA (Q83R47)
- Shigella flexneri serotype 5b (strain 8401): pgsA (Q0T3L5)
- Shigella sonnei (strain Ss046): pgsA (Q3Z2T6)
- Sodalis glossinidius (strain morsitans): pgsA (Q2NTS8)
- Staphylococcus aureus (strain COL): pgsA (Q5HGE8)
- Staphylococcus aureus (strain MRSA252): pgsA (Q6GHF2)
- Staphylococcus aureus (strain MSSA476): pgsA (Q6G9T0)
- Staphylococcus aureus (strain MW2): pgsA (P63757)
- Staphylococcus aureus (strain Mu50 / ATCC 700699): pgsA (P63755)
- Staphylococcus aureus (strain N315): pgsA (P63756)
- Staphylococcus epidermidis (strain ATCC 12228 / FDA PCI 1200): pgsA (Q8CPF7)
- Staphylococcus epidermidis (strain ATCC 35984 / DSM 28319 / BCRC 17069 / CCUG 31568 / BM 3577 / RP62A): pgsA (Q5HPQ8)
- Treponema pallidum (strain DSM 117211 / Nichols): pgsA (O66076)
- Wigglesworthia glossinidia brevipalpis: pgsA (Q8D2N9)
- Yersinia enterocolitica serotype O:8 / biotype 1B (strain NCTC 13174 / 8081): pgsA (A1JLU9)
- Yersinia pestis: pgsA (Q8ZF51)
- Yersinia pestis (strain Pestoides F): pgsA (A4TK40)
- Yersinia pestis bv. Antiqua (strain Antiqua): pgsA (Q1C8L0)
- Yersinia pestis bv. Antiqua (strain Nepal516): pgsA (Q1CHE5)
- Yersinia pseudotuberculosis serotype I (strain IP32953): pgsA (Q66BN4)
